Reaction: 1-methyl-4-phenyl-1,2,3,6-tetrahydropyridine,NADPH:oxygen oxidoreductase (N-oxide-forming)
KEGG reaction R04523

Equation
1-Methyl-4-phenyl-1,2,3,6-tetrahydropyridine + NADPH + H+ + Oxygen <=> 1-Methyl-4-phenyl-1,2,3,6-tetrahydropyridine N-oxide + NADP+ + H2O

Compounds
- H2O (C00001, H2O)
- NADPH (C00005, C21H30N7O17P3)
- NADP+ (C00006, C21H29N7O17P3)
- Oxygen (C00007, O2)
- H+ (C00080, H)
- 1-Methyl-4-phenyl-1,2,3,6-tetrahydropyridine (C04599, C12H15N)
- 1-Methyl-4-phenyl-1,2,3,6-tetrahydropyridine N-oxide (C04731, C12H15NO)

Substrate-product pairs
- NADPH / NADP+ (RC00001)
- 1-Methyl-4-phenyl-1,2,3,6-tetrahydropyridine / 1-Methyl-4-phenyl-1,2,3,6-tetrahydropyridine N-oxide (RC01174)

Enzymes
- flavin-containing monooxygenase (EC 1.14.13.8)

Comment
- FMO
